Reaction: quinone:selenite oxidoreductase
KEGG reaction R13388

## Equation
p-Benzoquinone + Selenite + H2O + 2 H+ <=> Hydroquinone + Selenate

## Compounds
* H2O (C00001, H2O)
* H+ (C00080, H)
* p-Benzoquinone (C00472, C6H4O2)
* Hydroquinone (C00530, C6H6O2)
* Selenite (C05684, SeO3)
* Selenate (C05697, H2SeO4)

## Substrate-product pairs
* p-Benzoquinone / Hydroquinone (RC00150)
* Selenite / Selenate (RC02420)

## Pathways
* Selenocompound metabolism (map00450)

## Enzymes
* selenate reductase (quinol) (EC 1.97.1.14)

## Orthologs
* selenate reductase (quinol) subunit A (srdA, K27874)
* selenate reductase (quinol) subunit B (srdB, K27875)
* selenate reductase (quinol) subunit C (srdC, K27876)
